L-isoleucine biosynthesis IV (MetaCyc pathway; reactions matched in BKMS-react)

- acetate-CoA ligase (EC 6.2.1.1) [Homo sapiens ACSS1, ACSS2, ACSS3, DIP2A; Mus musculus Acss1, Acss2, Acss3, Dip2a; Saccharomyces cerevisiae S288C ACS1, ACS2; Escherichia coli K-12 acs; Arabidopsis thaliana ACS, AAE7; Bacillus subtilis subsp. subtilis str. 168 acsA]; propionate-CoA ligase (EC 6.2.1.17) [Homo sapiens ACSS1, ACSS2, ACSM3, ACSS3; Mus musculus Acss1, Acss2, Acsm3, Acss3; Escherichia coli K-12 prpE]; medium-chain acyl-CoA ligase (EC 6.2.1.2) [Homo sapiens ACSM2A, ACSM2B, ACSF2, ACSL3, ACSL6, ACSM1, ACSM3, ACSM4, ACSM5, ACSM6; Mus musculus Acsf2, Acsl3, Acsl6, Acsm1, Acsm2, Acsm3, Acsm4, Acsm5; Arabidopsis thaliana AAE11, AAE7]; phenylacetate-CoA ligase (EC 6.2.1.30) [Escherichia coli K-12 paaK]; 3-hydroxypropionyl-CoA synthase (EC 6.2.1.36); 3-(methylthio)propionyl-CoA ligase (EC 6.2.1.44): ATP + propanoate + CoA = AMP + diphosphate + propanoyl-CoA
   note: two-step reaction (see R01354+R00926); natural substrates
   ids: KEGG R00925; MetaCyc PROPIONATE--COA-LIGASE-RXN; SABIO-RK 1245; BRENDA BR68
- pyruvate synthase (EC 1.2.7.1); 2-oxoacid oxidoreductase (ferredoxin) (EC 1.2.7.11); 3-methyl-2-oxobutanoate dehydrogenase (ferredoxin) (EC 1.2.7.7): 2-oxobutyrate + CoA + oxidized ferredoxin = propanoyl-CoA + CO2 + reduced ferredoxin
   note: natural substrates, generic, protein
   ids: KEGG R01199; MetaCyc 2-OXOBUTYRATE-SYNTHASE-RXN; BRENDA BS189350
- acetolactate synthase (EC 2.2.1.6) [Saccharomyces cerevisiae S288C ILV2; Escherichia coli K-12 ilvB, ilvG, ilvH, ilvI, ilvM, ilvN; Arabidopsis thaliana ALS; Bacillus subtilis subsp. subtilis str. 168 ilvB, ilvH, alsS]: pyruvate + 2-oxobutyrate = (S)-acetohydroxybutyrate + CO2
   note: TPP-dependent enzymatic reaction (R00014+R04673); natural substrates
   ids: KEGG R08648; MetaCyc ACETOOHBUTSYN-RXN; SABIO-RK 6688; BRENDA BS386670
- branched-chain-amino-acid transaminase (EC 2.6.1.42) [Homo sapiens BCAT1, BCAT2; Mus musculus Bcat1, Bcat2; Saccharomyces cerevisiae S288C BAT1, BAT2; Escherichia coli K-12 ilvE; Arabidopsis thaliana BCAT1, BCAT2, BCAT3, BCAT5, BCAT6; Bacillus subtilis subsp. subtilis str. 168 ilvE, ilvK]; 2-aminohexanoate transaminase (EC 2.6.1.67); (R)-amine:2-oxo acid transaminase (EC 2.6.1.B21): L-isoleucine + 2-oxoglutarate = 3-methyl-2-oxopentanoate + L-glutamate
   note: Also acts on L-leucine and L-valine.; natural substrates
   ids: KEGG R02199; MetaCyc BRANCHED-CHAINAMINOTRANSFERILEU-RXN; SABIO-RK 2171,9086; BRENDA BS356522,BS452227
- dihydroxy-acid dehydratase (EC 4.2.1.9) [Saccharomyces cerevisiae S288C ILV3; Escherichia coli K-12 ilvD; Arabidopsis thaliana DHAD; Bacillus subtilis subsp. subtilis str. 168 ilvD]: (2R,3R)-2,3-dihydroxy-3-methylpentanoate = 3-methyl-2-oxopentanoate + H2O
   note: natural substrates
   ids: KEGG R05070; MetaCyc DIHYDROXYMETVALDEHYDRAT-RXN; BRENDA BS453486
- ketol-acid reductoisomerase [NAD(P)+] (EC 1.1.1.383); ketol-acid reductoisomerase (NADP+) (EC 1.1.1.86) [Saccharomyces cerevisiae S288C ILV5; Escherichia coli K-12 ilvC; Arabidopsis thaliana At3g58610; Bacillus subtilis subsp. subtilis str. 168 ilvC]: (R)-2,3-dihydroxy-3-methylpentanoate + NADP+ = H+ + (S)-2-aceto-2-hydroxybutanoate + NADPH
   note: natural substrates
   ids: MetaCyc ACETOOHBUTREDUCTOISOM-RXN,RXN-16062; BRENDA BS460291
- ketol-acid reductoisomerase [NAD(P)+] (EC 1.1.1.383): (R)-2,3-dihydroxy-3-methylpentanoate + NAD+ = (S)-2-aceto-2-hydroxybutanoate + NADH + H+
   note: natural substrates
   ids: MetaCyc RXN-16062_WOP
Gene names in square brackets are Swiss-Prot proteins with that EC number.